Target: GRPEL1
Organism: Homo sapiens
Identifier: Q9HAV7
Protein name: GrpE protein homolog 1, mitochondrial

Regulation collected from pathway and interaction resources:
- MYC (Myc proto-oncogene protein) activates GRPEL1 [SPIKE; PMID 17093053]
- Binding partners, no direction known: GRPEL1 [BioGRID, HINT, HuRI, IntAct; PMID 23345595, 32296183]; POLR1C [HuRI, IntAct; PMID 32296183]

Intercellular roles and location: intracellular